lipid A phosphoethanolamine transferase
Rhea reaction RHEA:46904

Enzyme classification: EC 2.7.8.43, lipid A phosphoethanolamine transferase
Equation: lipid A hexaacyl 1-(2-aminoethyl diphosphate) (E. coli) + a 1,2-diacyl-sn-glycero-3-phosphoethanolamine + H(+) = lipid A 1,4'-bis(2-aminoethyl diphosphate) (E. coli) + a 1,2-diacyl-sn-glycerol
Participants:
- lipid A hexaacyl 1-(2-aminoethyl diphosphate) (E. coli) [lipid A 1-(2-aminoethyl diphosphate)(3−)]: CHEBI:87095; formula C96H181N3O28P3, charge -3; SMILES CCCCCCCCCCCCCC(=O)O[C@H](CCCCCCCCCCC)CC(=O)O[C@@H]1[C@@H](NC(=O)C[C@@H](CCCCCCCCCCC)OC(=O)CCCCCCCCCCC)[C@H](OC[C@H]2O[C@H](OP(=O)([O-])OP(=O)([O-])OCC[NH3+])[C@H](NC(=O)C[C@H](O)CCCCCCCCCCC)[C@@H](OC(=O)C[C@H](O)CCCCCCCCCCC)[C@@H]2O)O[C@H](CO)[C@H]1OP(=O)([O-])[O-]
- a 1,2-diacyl-sn-glycero-3-phosphoethanolamine [1,2-diacyl-sn-glycero-3-phosphoethanolamine zwitterion]: CHEBI:64612; formula C7H12NO8PR2, charge 0; SMILES [1*]C(=O)OC[C@H](COP(=O)([O-])OCC[NH3+])OC([2*])=O
- H(+) [hydron]: CHEBI:15378; formula H, charge 1; SMILES [H+]
- lipid A 1,4'-bis(2-aminoethyl diphosphate) (E. coli) [lipid A 1,4'-bis(2-aminoethyl diphosphate)(2−)]: CHEBI:87096; formula C98H188N4O31P4, charge -2; SMILES CCCCCCCCCCCCCC(=O)O[C@H](CCCCCCCCCCC)CC(=O)O[C@@H]1[C@@H](NC(=O)C[C@@H](CCCCCCCCCCC)OC(=O)CCCCCCCCCCC)[C@H](OC[C@H]2O[C@H](OP(=O)([O-])OP(=O)([O-])OCC[NH3+])[C@H](NC(=O)C[C@H](O)CCCCCCCCCCC)[C@@H](OC(=O)C[C@H](O)CCCCCCCCCCC)[C@@H]2O)O[C@H](CO)[C@H]1OP(=O)([O-])OP(=O)([O-])OCC[NH3+]
- a 1,2-diacyl-sn-glycerol [1,2-diacyl-sn-glycerol]: CHEBI:17815; formula C5H6O5R2, charge 0; SMILES [1*]C(=O)OC[C@H](CO)OC([2*])=O
Reaction SMILES (left to right): CCCCCCCCCCCCCC(=O)O[C@H](CCCCCCCCCCC)CC(=O)O[C@@H]1[C@@H](NC(=O)C[C@@H](CCCCCCCCCCC)OC(=O)CCCCCCCCCCC)[C@H](OC[C@H]2O[C@H](OP(=O)([O-])OP(=O)([O-])OCC[NH3+])[C@H](NC(=O)C[C@H](O)CCCCCCCCCCC)[C@@H](OC(=O)C[C@H](O)CCCCCCCCCCC)[C@@H]2O)O[C@H](CO)[C@H]1OP(=O)([O-])[O-].[1*]C(=O)OC[C@H](COP(=O)([O-])OCC[NH3+])OC([2*])=O.[H+]>>CCCCCCCCCCCCCC(=O)O[C@H](CCCCCCCCCCC)CC(=O)O[C@@H]1[C@@H](NC(=O)C[C@@H](CCCCCCCCCCC)OC(=O)CCCCCCCCCCC)[C@H](OC[C@H]2O[C@H](OP(=O)([O-])OP(=O)([O-])OCC[NH3+])[C@H](NC(=O)C[C@H](O)CCCCCCCCCCC)[C@@H](OC(=O)C[C@H](O)CCCCCCCCCCC)[C@@H]2O)O[C@H](CO)[C@H]1OP(=O)([O-])OP(=O)([O-])OCC[NH3+].[1*]C(=O)OC[C@H](CO)OC([2*])=O
Status: approved, chemically balanced.
Cross-references: MetaCyc RXN-16284; KEGG R11557

Literature: PMID:23192031, PMID:23810904, PMID:20384697, PMID:20194750, PMID:15489235
